Left side:
- 22-methyltricosan-1-ol: CHEBI:84916; formula C24H50O, charge 0; SMILES CC(C)CCCCCCCCCCCCCCCCCCCCCO
- (9Z)-octadecenoyl-CoA [oleoyl-CoA(4−)]: CHEBI:57387; formula C39H64N7O17P3S, charge -4; SMILES CCCCCCCC/C=C\CCCCCCCC(=O)SCCNC(=O)CCNC(=O)[C@H](O)C(C)(C)COP(=O)([O-])OP(=O)([O-])OC[C@H]1O[C@@H](n2cnc3c(N)ncnc32)[C@H](O)[C@@H]1OP(=O)([O-])[O-]
Right side:
- 1-O-22-methyltricosyl (9Z)-octadecenoate [1-O-22-methyltricosyl oleate]: CHEBI:232013; formula C42H82O2, charge 0; SMILES CCCCCCCC/C=C\CCCCCCCC(=O)OCCCCCCCCCCCCCCCCCCCCCC(C)C
- CoA [coenzyme A(4−)]: CHEBI:57287; formula C21H32N7O16P3S, charge -4; SMILES CC(C)(COP(=O)([O-])OP(=O)([O-])OC[C@H]1O[C@@H](n2cnc3c(N)ncnc32)[C@H](O)[C@@H]1OP(=O)([O-])[O-])[C@@H](O)C(=O)NCCC(=O)NCCS
Reaction SMILES (left to right): CC(C)CCCCCCCCCCCCCCCCCCCCCO.CCCCCCCC/C=C\CCCCCCCC(=O)SCCNC(=O)CCNC(=O)[C@H](O)C(C)(C)COP(=O)([O-])OP(=O)([O-])OC[C@H]1O[C@@H](N2C=NC3=C2N=CN=C3N)[C@H](O)[C@@H]1OP(=O)([O-])[O-]>>CCCCCCCC/C=C\CCCCCCCC(=O)OCCCCCCCCCCCCCCCCCCCCCC(C)C.CC(C)(COP(=O)([O-])OP(=O)([O-])OC[C@H]1O[C@@H](N2C=NC3=C2N=CN=C3N)[C@H](O)[C@@H]1OP(=O)([O-])[O-])[C@@H](O)C(=O)NCCC(=O)NCCS
Status: approved, chemically balanced.

Literature: PMID:35238077

These participants make up RHEA:81815: 22-methyltricosan-1-ol + (9Z)-octadecenoyl-CoA = 1-O-22-methyltricosyl (9Z)-octadecenoate + CoA
Specific form of: a very long-chain fatty alcohol + a fatty acyl-CoA = a very-long-chain alcohol wax ester + CoA (RHEA:81823)
